Pathway figure: Artificial sweeteners affect hormonal pathways in breast cancer
Paper: Research Progress on the Relationship Between Artificial Sweeteners and Breast Cancer. Xianqiang Yu, et al. Biomedicines. 2024 Dec;12(12). PMC11673533, F1
Automatic matches of the figure's words to Homo sapiens gene names (unchecked): INS, IGF1, CYP19A1, ESR1

Caption: Artificial sweeteners affect hormonal pathways in breast cancer. Methanol and formaldehyde produced by artificial sweeteners in the body may interfere with the estrogen signaling pathway, leading to hormone imbalance and breast cancer cell proliferation. They may also further increase breast cancer risk by affecting insulin and IGF levels and the balance of leptin and ghrelin
